ctps1b (ZFIN:ZDB-GENE-040801-160)
GO-CAM causal activity model. Organism: Danio rerio.

Annotated activities:
- ctps1b acts causally upstream of or within notochord development [PMID 30241946]